MTMR2: pathway-derived functional interactions
Reactome functional interaction network. Organism: Homo sapiens.

MTMR2 is functionally linked, without direction, to [same complex, shared input] MTMR10, MTMR12, SBF1, SBF2.